MNXR129915: reaction in the MetaNetX namespace

Reaction: SSKQ-N-(2,4-dinitrophenyl)ethylenediamine + 2-Aminobenzoyl-QLR = 2-Aminobenzoyl-QLRSSKQ-N-(2,4-dinitrophenyl)ethylenediamine + H2O
Not balanced or not checked.
Compounds:
- SSKQ-N-(2,4-dinitrophenyl)ethylenediamine (MNXM162280; sabiorkM:25604)
- 2-Aminobenzoyl-QLR (MNXM165825; sabiorkM:25721)
- 2-Aminobenzoyl-QLRSSKQ-N-(2,4-dinitrophenyl)ethylenediamine (MNXM165826; sabiorkM:25745)
- H2O (WATER; mnx:WATER), H2O, charge 0, SMILES [H]O[H]
EC numbers: 3.4.21

The same reaction in each source database:
- SABIO-RK 10650: H2O + 2-Aminobenzoyl-QLRSSKQ-N-(2,4-dinitrophenyl)ethylenediamine = SSKQ-N-(2,4-dinitrophenyl)ethylenediamine + 2-Aminobenzoyl-QLR
